Caption: Model of regulatory mechanism for blaA induction in S. oneidensis. S. oneidensis possesses two pathways for blaA regulation. One is an AmpG-NagZ-dependent repressible pathway, which is also LT dependent. Another one is AmpG-NagZ-independent inducible pathway, which is dependent on PBP1a. PBP1a is responsive to the presence of antibiotics in the periplasm, impaired peptidoglycan production by PBP1a compromises cell envelope integrity, and then activates an unknown TCS, eventually results in expression of blaA in S. oneidensis. Moreover, it cannot be excluded that LTs inactivation disturbs peptidoglycan homeostasis, which is then monitored an unknown TCS to induce the expression of blaA.
Paper: Deletion of Lytic Transglycosylases Increases Beta-Lactam Resistance in Shewanella oneidensis. Jianhua Yin, et al. Front Microbiol. 2018;9:13. PMC5786531, F5
Pathway figure: Model of regulatory mechanism for blaA induction in S
